ModelSEED model template for human. Each reaction is followed by the functional roles that bring it into a model.

H2O + GTP => Formamidopyrimidine nucleoside triphosphate (rxn00302; conditional)
  requires: GTP cyclohydrolase I (EC 3.5.4.16) type 1 OR GTP cyclohydrolase I (EC 3.5.4.16) type 2
H2O + Formamidopyrimidine nucleoside triphosphate <=> Formate + H+ + 2,5-Diaminopyrimidine nucleoside triphosphate (rxn03419; conditional)
  requires: GTP cyclohydrolase I (EC 3.5.4.16) type 1 OR GTP cyclohydrolase I (EC 3.5.4.16) type 2
2,5-Diaminopyrimidine nucleoside triphosphate <=> 2,5-Diamino-6-(5'-triphosphoryl-3',4'-trihydroxy-2'-oxopentyl)- amino-4-oxopyrimidine (rxn03421; conditional)
  requires: GTP cyclohydrolase I (EC 3.5.4.16) type 1 OR GTP cyclohydrolase I (EC 3.5.4.16) type 2
2,5-Diamino-6-(5'-triphosphoryl-3',4'-trihydroxy-2'-oxopentyl)- amino-4-oxopyrimidine => H2O + 7,8-Dihydroneopterin 3'-triphosphate (rxn03174; conditional)
  requires: GTP cyclohydrolase I (EC 3.5.4.16) type 1 OR GTP cyclohydrolase I (EC 3.5.4.16) type 2
7,8-Dihydroneopterin 3'-triphosphate <=> Triphosphate + 6-Pyruvoyltetrahydropterin (rxn02986; conditional)
  requires: 6-pyruvoyl tetrahydrobiopterin synthase (EC 4.2.3.12)
NADP + 6-Lactoyl-5,6,7,8-tetrahydropterin <=> NADPH + H+ + 6-Pyruvoyltetrahydropterin (rxn02985; conditional)
  requires: Sepiapterin reductase (EC 1.1.1.153) OR sepiapterin reductase (EC 1.1.1.153) OR 6-pyruvoyltetrahydropterin 2'-reductase (EC 1.1.1.220)
L-Glutamine + Chorismate <=> L-Glutamate + ADC (rxn01257; conditional)
  requires: Para-aminobenzoate synthase, amidotransferase component (EC 2.6.1.85) OR Anthranilate synthase, amidotransferase component (EC 4.1.3.27) OR Para-aminobenzoate synthase, aminase component (EC 2.6.1.85)
ATP + L-Glutamate + Tetrahydrofolate => ADP + Phosphate + H+ + THF-L-glutamate (rxn00689; conditional)
  requires: Alternative Folylglutamate Synthase OR (Folylpolyglutamate synthase (EC 6.3.2.17) AND Dihydrofolate synthase (EC 6.3.2.12))
NADH + H+ + Dihydrobiopterin <=> NAD + Tetrahydrobiopterin (rxn01313; conditional)
  requires: Dihydropteridine reductase (EC 1.5.1.34) OR 6,7-dihydropteridine reductase (EC 1.5.1.34)
NADPH + H+ + Dihydrobiopterin <=> NADP + Tetrahydrobiopterin (rxn01314; conditional)
  requires: Dihydropteridine reductase (EC 1.5.1.34) OR 6,7-dihydropteridine reductase (EC 1.5.1.34)
NADP + Tetrahydrobiopterin <=> NADPH + H+ + 6-Lactoyl-5,6,7,8-tetrahydropterin (rxn01324; conditional)
  requires: Sepiapterin reductase (EC 1.1.1.153) OR sepiapterin reductase (EC 1.1.1.153)
NADP + H4MPT <=> NADPH + H+ + 7,8-Dihydromethanopterin (rxn02430; conditional)
H2O + GTP => PPi + Precursor Z (rxn16231; gapfilling)
2 S-donor + Precursor Z <=> Molybdopterin (rxn16232; gapfilling)
ATP + NH3 + 7-Carboxy-7-carbaguanine => H2O + ADP + Phosphate + H+ + 7-Cyano-7-deazaguanine (rxn16824; gapfilling)
ATP + L-Glutamate + Dihydropteroate => ADP + Phosphate + H+ + Dihydrofolate (rxn01603; conditional)
  requires: Folylpolyglutamate synthase (EC 6.3.2.17) AND Dihydrofolate synthase (EC 6.3.2.12)
ABEE + 6-hydroxymethyl dihydropterin <=> H2O + Dihydropteroate (rxn02200; conditional)
  requires: Dihydropteroate synthase (EC 2.5.1.15)
ABEE + 2-Amino-4-hydroxy-6-hydroxymethyl-7-8-dihydropteridinediphosphate => PPi + Dihydropteroate (rxn02201; conditional)
  requires: Dihydropteroate synthase (EC 2.5.1.15)
ATP + 6-hydroxymethyl dihydropterin <=> AMP + H+ + 2-Amino-4-hydroxy-6-hydroxymethyl-7-8-dihydropteridinediphosphate (rxn02503; conditional)
  requires: 2-amino-4-hydroxy-6-hydroxymethyldihydropteridine pyrophosphokinase (EC 2.7.6.3)
Dihydroneopterin <=> Glycolaldehyde + 6-hydroxymethyl dihydropterin (rxn02504; conditional)
  requires: Dihydroneopterin aldolase (EC 4.1.2.25)
3 H2O + 7,8-Dihydroneopterin 3'-triphosphate => 3 Phosphate + 2 H+ + Dihydroneopterin (rxn03167; conditional)
  requires: Alkaline phosphatase (EC 3.1.3.1) OR Putative DHNTP pyrophosphatase
H2O + Dihydroneopterin phosphate => Phosphate + Dihydroneopterin (rxn03168; conditional)
  requires: Dihydroneopterin triphosphate pyrophosphohydolase
H2O + 7,8-Dihydroneopterin 3'-triphosphate => PPi + H+ + Dihydroneopterin phosphate (rxn03173; conditional)
  requires: Dihydroneopterin triphosphate pyrophosphohydolase OR Dihydroneopterin triphosphate pyrophosphohydolase type 2
2 S-Adenosyl-L-methionine + 2,5-Diamino-6-(5'-triphosphoryl-3',4'-trihydroxy-2'-oxopentyl)- amino-4-oxopyrimidine <=> H2O + 2 S-Adenosyl-homocysteine + 2 H+ + 6-(3'-Triphosphoryl-1'-methylglyceryl)-7-methyl-7,8-dihydrobiopterin (rxn03471; gapfilling)
ADC => Pyruvate + H+ + ABEE (rxn03841; conditional)
  requires: Aminodeoxychorismate lyase (EC 4.1.3.38)
ATP + L-Glutamate + H4MPT <=> ADP + Phosphate + H+ + tetrahydrosarcinapterin (rxn10543; conditional)
ATP + L-Glutamate => ADP + Phosphate + THF-L-glutamate (rxn15454; gapfilling)
H2O + 7,8-Dihydroneopterin 3'-triphosphate <=> H+ + Acetaldehyde + Triphosphate + 6-Carboxy-5,6,7,8-tetrahydropterin (rxn16806; gapfilling)
ATP + L-Glutamate + Tetrahydrofolate => ADP + Phosphate + H+ + Tetrahydrofolyl-[Glu](2) (rxn27860; gapfilling)

These steps belong to the pathway Folate biosynthesis.